Relations of Homo sapiens COG7 in Comparative Toxicogenomics Database, through Pathway Commons

COG7 is affected by (-)-epigallocatechin 3-gallate [PMID 22079256]; 2,2',4,4'-Tetrabromodiphenyl ether [PMID 31675489]; 2,4,6-tribromophenol [PMID 31675489]; 2,4-dibromophenyl 2,4,6-tribromophenyl ether [PMID 31675489]; 3,3',5,5'-tetrabromobisphenol A [PMID 31675489]; Aflatoxin B2 alpha [PMID 30157460]; Lactic Acid [PMID 30851411]; Resveratrol [PMID 23557933]; Selenium [PMID 19244175]; aflatoxin B1 [PMID 30157460]; benzo[a]pyrene [PMID 30157460]; bisphenol A [PMID 25181051, 31601247, 31675489, 33376534, 33670352]; caffeine [PMID 35688186]; cisplatin [PMID 27594783]; decabromodiphenyl ether [PMID 31675489]; doxorubicin [PMID 29803840]; ivermectin [PMID 32959892]; paracetamol [PMID 21420995, 22230336, 29067470]; potassium chromate [PMID 22079256]; uranium atom [PMID 15672453]; valproic acid [PMID 23179753, 29154799].